One subsystem of Kim2021 - Development of a Genome-Scale Metabolic Model and Phenome Analysis of the Probiotic Escherichia coli Strain Nissle 1917 (BioModels BIOMD0000001062), a genome-scale metabolic model of Escherichia coli: 6 reactions and 5 genes.
The model assigns no subsystems; reactions are grouped by the KEGG pathway of their KEGG reaction, so a group may be only a fragment of its pathway.

reaction | equation | compartment | EC | gene rule | PMID
Glycerophosphodiester phosphodiesterase (Glycerophosphocholine) | Sn-Glycero-3-phosphocholine + H2O -> Choline + Glycerol 3-phosphate + H+ | cytosol | 3.1.4.46, 3.1.4.2 | ugpQ | -
Glycerol-3-phosphate dehydrogenase (NADP) | Glycerol 3-phosphate + NADP+ <-> Dihydroxyacetone phosphate + H+ + NADPH | cytosol | 1.1.1.94 | gpsA | -
Glycerophosphodiester phosphodiesterase (Glycerophosphoethanolamine) | Sn-Glycero-3-phosphoethanolamine + H2O -> Ethanolamine + Glycerol 3-phosphate + H+ | cytosol | 3.1.4.46, 3.1.4.2 | ugpQ | -
Ethanolamine ammonia-lyase | Ethanolamine -> Acetaldehyde + Ammonium | cytosol | 4.3.1.7 | eutB and eutC | -
Glycerophosphodiester phosphodiesterase (Glycerophosphocholine) | Sn-Glycero-3-phosphocholine + H2O -> Choline + Glycerol 3-phosphate + H+ | periplasm | 3.1.4.46, 3.1.4.2 | glpQ | -
Glycerophosphodiester phosphodiesterase (Glycerophosphoethanolamine) | Sn-Glycero-3-phosphoethanolamine + H2O -> Ethanolamine + Glycerol 3-phosphate + H+ | periplasm | 3.1.4.46, 3.1.4.2 | glpQ | -

Genes: gpsA, ugpQ, eutB, eutC, glpQ

Subsystem: Glycerophospholipid metabolism